Pathway figure: DEGs in RPE cells of the glycerophospholipid metabolism pathway
Paper: Genes Involved in Energy Metabolism Are Differentially Expressed During the Day–Night Cycle in Murine Retinal Pigment Epithelium. Elja M. M. Louer, et al. Invest Ophthalmol Vis Sci. 2020 May;61(5):49. PMC7405837, F7
Candidate Homo sapiens genes, from OCR of the figure and alias matching: GPD1, GPAM, GPAT3, GPAT4, GPAT2, LPA, AGPAT1, AGPAT2, AGPAT3, CDS1, CDS2, LPIN1, BTD, ACACB, PLD1, PID1, PNPLA2, PLA2G2A, PC, LPCAT4, PTDSS2, CEPT1, CHPT1, PCYT2, PCYT1B, ETNK2
Candidate Mus musculus genes, from OCR of the figure and alias matching: Gpd1, Gpam, Gpat3, Gpat4, Gpat2, Agpat1, Agpat2, Agpat3, Cds1, Cds2, Lpin1, Btd, Acacb, Pld1, Pid1, Tag, Pnpla2, Pla2g2a, pc, Lpcat4, Ptdss2, Cept1, Chpt1, Ps, Pcyt2, Pcyt1b, Etnk2

Caption: DEGs in RPE cells of the glycerophospholipid metabolism pathway. Genes that are differentially expressed over time are indicated by various colors, with an intensity scale of the standardized expression values ranging from low expression (dark blue) to high expression (dark red). ZT points are ranked from left to right for each differentially expressed gene, the most left color corresponding to ZT0 and the most right color corresponding to ZT19. DAG, diacylglycerol; LPC, lysophosphatidyl choline; LPE, lysophosphatidyl ethanolamine; PA, phosphatidic acid; PC, phosphatidyl choline; PE, phosphatidyl ethanolamine; TAG, triacylglycerol.
